Ligand: OPRD1
Organism: Homo sapiens
Protein name: Delta-type opioid receptor

Receptors in cell-cell communication lists:
- GNAI2 (Guanine nucleotide-binding protein G(i) subunit alpha-2): listed by Baccin 2019 (via LIANA), OmniPath ligrecextra; most lists have ligand and receptor the other way round; PMID 1671672